MNXR203446: reaction in the MetaNetX namespace

Reaction: (24S)-24,25-epoxycucurbitadienol (MNXM1410705) + H2O (WATER) = (24R)-24,25-dihydroxycucurbitadienol (MNXM1410706)
Mass and charge balanced.
Compounds:
- (24S)-24,25-epoxycucurbitadienol (MNXM1410705; chebi:229949), C30H50O2, charge 0, SMILES C[C@H](CC[C@@H]1OC1(C)C)[C@H]1CC[C@@]2(C)[C@@H]3CC=C4[C@@H](CC[C@H](O)C4(C)C)[C@]3(C)CC[C@]12C
- H2O (WATER; mnx:WATER), H2O, charge 0, SMILES [H]O[H]
- (24R)-24,25-dihydroxycucurbitadienol (MNXM1410706; chebi:229950), C30H52O3, charge 0, SMILES C[C@H](CC[C@@H](O)C(C)(C)O)[C@H]1CC[C@@]2(C)[C@@H]3CC=C4[C@@H](CC[C@H](O)C4(C)C)[C@]3(C)CC[C@]12C

The same reaction in each source database:
- Rhea 81855: (24S)-24,25-epoxycucurbitadienol + H2O = (24R)-24,25-dihydroxycucurbitadienol
